Ribosome 50S subunit
Bacteria and Archaea, COG database 2024

Orthologous groups:
- RplK: Ribosomal protein L11 (COG0080; category translation, ribosomal structure and biogenesis; PDB 2E34)
- RplA: Ribosomal protein L1 (COG0081; category translation, ribosomal structure and biogenesis; PDB 3J65)
- RplC: Ribosomal protein L3 (COG0087; category translation, ribosomal structure and biogenesis; PDB 1VS6_BD)
- RplD: Ribosomal protein L4 (COG0088; category translation, ribosomal structure and biogenesis; PDB 1VS6_BE)
- RplW: Ribosomal protein L23 (COG0089; category translation, ribosomal structure and biogenesis; PDB 1VS6_BT)
- RplB: Ribosomal protein L2 (COG0090; category translation, ribosomal structure and biogenesis; PDB 1VS6_BC)
- RplV: Ribosomal protein L22 (COG0091; category translation, ribosomal structure and biogenesis; PDB 1VS6_BS)
- RplN: Ribosomal protein L14 (COG0093; category translation, ribosomal structure and biogenesis; PDB 4V4H)
- RplE: Ribosomal protein L5 (COG0094; category translation, ribosomal structure and biogenesis; PDB 1VS6_BF)
- RplF: Ribosomal protein L6P/L9E (COG0097; category translation, ribosomal structure and biogenesis; PDB 1VS6_BG)
- RplM: Ribosomal protein L13 (COG0102; category translation, ribosomal structure and biogenesis; PDB 1VS6_BJ)
- RplP: Ribosomal protein L16/L10AE (COG0197; category translation, ribosomal structure and biogenesis; PDB 1WKI)
- RplX: Ribosomal protein L24 (COG0198; category translation, ribosomal structure and biogenesis; PDB 1VS6_BU)
- RplO: Ribosomal protein L15 (COG0200; category translation, ribosomal structure and biogenesis; PDB 1VS6_BL)
- RplQ: Ribosomal protein L17 (COG0203; category translation, ribosomal structure and biogenesis; PDB 1GD8)
- RpmA: Ribosomal protein L27 (COG0211; category translation, ribosomal structure and biogenesis; PDB 1VS6_BW)
- RplL: Ribosomal protein L7/L12 (COG0222; category translation, ribosomal structure and biogenesis; PDB 1CTF)
- RpmB: Ribosomal protein L28 (COG0227; category translation, ribosomal structure and biogenesis; PDB 2JZ6)
- RpmH: Ribosomal protein L34 (COG0230; category translation, ribosomal structure and biogenesis; PDB 6SPB)
- RplJ: Ribosomal protein L10 (COG0244; category translation, ribosomal structure and biogenesis; PDB 5IT8)
- RpmE: Ribosomal protein L31 (COG0254; category translation, ribosomal structure and biogenesis; PDB 1VS6_BZ)
- RpmC: Ribosomal protein L29 (COG0255; category translation, ribosomal structure and biogenesis; PDB 1VS6_BX)
- RplR: Ribosomal protein L18 (COG0256; category translation, ribosomal structure and biogenesis; PDB 1VS6_BO)
- RpmJ: Ribosomal protein L36 (COG0257; category translation, ribosomal structure and biogenesis; PMID 21627333; PDB 1DFE)
- RplU: Ribosomal protein L21 (COG0261; category translation, ribosomal structure and biogenesis; PDB 1VS6_BR)
- RpmG: Ribosomal protein L33 (COG0267; category translation, ribosomal structure and biogenesis; PDB 1VS6_B1)
- RpmI: Ribosomal protein L35 (COG0291; category translation, ribosomal structure and biogenesis; PMID 28373563; PDB 1VS6_B3)
- RplT: Ribosomal protein L20 (COG0292; category translation, ribosomal structure and biogenesis; PMID 30270044; PDB 1VS6_BQ)
- RpmF: Ribosomal protein L32 (COG0333; category translation, ribosomal structure and biogenesis; PMID 17114934; PDB 1VS6_B0)
- RplS: Ribosomal protein L19 (COG0335; category translation, ribosomal structure and biogenesis; PMID 27941785; PDB 1VS6_BP)
- RplI: Ribosomal protein L9 (COG0359; category translation, ribosomal structure and biogenesis; PMID 27112601; PDB 1VS6_BH)
- Rpl7Ae: Ribosomal protein L7Ae or related RNA K-turn-binding protein (COG1358; category translation, ribosomal structure and biogenesis; PDB 4LCK)
- RplY: Ribosomal protein L25 (general stress protein Ctc) (COG1825; category translation, ribosomal structure and biogenesis; PDB 1B75)
- RpmD: Ribosomal protein L30/L7E (COG1841; category translation, ribosomal structure and biogenesis; PDB 1VS6_BY)
